MNXR100728: 3 beta-hydroxysteroid dehydrogenase/delta 5-->4-isomerase type I

Reaction: NADH + H(+) + 17alpha-hydroxyprogesterone = 17alpha-hydroxypregnenolone + NAD(+)
Mass and charge balanced.
Compounds:
- NADH (MNXM10; chebi:57945), C21H27N7O14P2, charge -2, SMILES NC(=O)C1=CN([C@@H]2O[C@H](COP(=O)([O-])OP(=O)([O-])OC[C@H]3O[C@@H](N4C=NC5=C4N=CN=C5N)[C@H](O)[C@@H]3O)[C@@H](O)[C@H]2O)C=CC1
- H(+) (MNXM1; mnx:PROTON), H, charge 1, SMILES [H+]
- 17alpha-hydroxyprogesterone (MNXM730450; chebi:17252), C21H30O3, charge 0, SMILES CC(=O)[C@@]1(O)CC[C@H]2[C@@H]3CCC4=CC(=O)CC[C@]4(C)[C@H]3CC[C@@]21C
- 17alpha-hydroxypregnenolone (MNXM730460; chebi:28750), C21H32O3, charge 0, SMILES CC(=O)[C@@]1(O)CC[C@H]2[C@@H]3CC=C4C[C@@H](O)CC[C@]4(C)[C@H]3CC[C@@]21C
- NAD(+) (MNXM8; chebi:57540), C21H26N7O14P2, charge -1, SMILES NC(=O)C1=CC=C[N+]([C@@H]2O[C@H](COP(=O)([O-])OP(=O)([O-])OC[C@H]3O[C@@H](N4C=NC5=C4N=CN=C5N)[C@H](O)[C@@H]3O)[C@@H](O)[C@H]2O)=C1
EC numbers: 1.1.1.145 (3beta-hydroxy-Delta(5)-steroid dehydrogenase); 5.3.3.1 (steroid Delta-isomerase)

The same reaction in each source database:
- BiGG HSD3B13 (3 beta-hydroxysteroid dehydrogenase/delta 5-->4-isomerase type I): H+ + Nicotinamide adenine dinucleotide - reduced + 17alpha-Hydroxyprogesterone = Nicotinamide adenine dinucleotide + 17alpha-Hydroxypregnenolone
- BiGG HSD3B13r (3 beta-hydroxysteroid dehydrogenase/delta 5-->4-isomerase type I): H+ + Nicotinamide adenine dinucleotide - reduced + 17alpha-Hydroxyprogesterone = Nicotinamide adenine dinucleotide + 17alpha-Hydroxypregnenolone
- KEGG R03327 (17alpha-hydroxypregnenolone:NAD+ 3-oxidoreductase): 17alpha-Hydroxypregnenolone + NAD+ <=> 17alpha-Hydroxyprogesterone + NADH + H+
- ModelSEED rxn02385 (17alpha-Hydroxypregnenolone:NAD+ 3-oxidoreductase; R03327): NAD + 17alpha-Hydroxypregnenolone = NADH + H+ + 17alpha-Hydroxyprogesterone
- VMH HSD3B13: Nicotinamide adenine dinucleotide + 17alpha-hydroxypregnenolone => h + Nicotinamide adenine dinucleotide - reduced + 17alpha-hydroxyprogesterone
- VMH HSD3B13r: Nicotinamide adenine dinucleotide + 17alpha-hydroxypregnenolone => h + Nicotinamide adenine dinucleotide - reduced + 17alpha-hydroxyprogesterone
